Permethrin (part 5 of 5)
Rattus norvegicus, Comparative Toxicogenomics Database, MeSH D026023

- [Pyridostigmine Bromide co-treated with DEET co-treated with Permethrin] results in increased expression of UCP2 mRNA (PMID 28659758)
- [Permethrin co-treated with DEET] results in decreased methylation of UFD1 gene (PMID 33148267)
- [Permethrin co-treated with DEET] results in decreased methylation of UNC5B gene (PMID 33148267)
- [Pyridostigmine Bromide co-treated with DEET co-treated with Permethrin] results in increased expression of UQCRB mRNA (PMID 28659758)
- [Pyridostigmine Bromide co-treated with DEET co-treated with Permethrin] results in increased expression of UQCRC1 mRNA (PMID 28659758)
- [Permethrin co-treated with DEET] results in increased methylation of USH2A gene (PMID 33148267)
- [Permethrin co-treated with DEET] results in increased methylation of USP43 gene (PMID 33148267)
- [Permethrin co-treated with DEET] results in decreased methylation of USP46 gene (PMID 33148267)
- [Permethrin co-treated with DEET] results in increased methylation of USP9X gene (PMID 33148267)
- [Permethrin co-treated with DEET] results in increased methylation of UST5R gene (PMID 33148267)
- [Permethrin co-treated with DEET] results in increased methylation of VAV2 gene (PMID 33148267)
- [Permethrin co-treated with DEET] results in decreased methylation of VBP1 gene (PMID 33148267)
- [Permethrin co-treated with DEET] results in decreased methylation of VEPH1 gene (PMID 33148267)
- [Permethrin co-treated with DEET] results in decreased methylation of VOM1R36 gene (PMID 33148267)
- [Permethrin co-treated with DEET] results in increased methylation of VOM2R26 gene (PMID 33148267)
- [Permethrin co-treated with DEET] results in increased methylation of VOM2R37 gene (PMID 33148267)
- [Permethrin co-treated with DEET] results in decreased methylation of VOM2R46 gene (PMID 33148267)
- [Permethrin co-treated with DEET] results in increased methylation of VRK3 gene (PMID 33148267)
- [Permethrin co-treated with DEET] results in increased methylation of VWC2L gene (PMID 33148267)
- [Permethrin co-treated with DEET] results in decreased methylation of WASHC3 gene (PMID 33148267)
- [Permethrin co-treated with DEET] results in increased methylation of WDFY4 gene (PMID 33148267)
- [Permethrin co-treated with DEET] results in decreased methylation of WFS1 gene (PMID 33148267)
- [Permethrin co-treated with DEET] results in decreased methylation of WIF1 gene (PMID 33148267)
- [Permethrin co-treated with DEET] results in decreased methylation of WRN gene (PMID 33148267)
- [Permethrin co-treated with DEET] results in decreased methylation of WSCD1 gene (PMID 33148267)
- [Permethrin co-treated with DEET] results in decreased methylation of WWC2 gene (PMID 33148267)
- [Permethrin co-treated with DEET] results in decreased methylation of XBP1 gene (PMID 33148267)
- [Permethrin co-treated with DEET] results in increased methylation of XPO4 gene (PMID 33148267)
- [Permethrin co-treated with DEET] results in increased methylation of ZCCHC24 gene (PMID 33148267)
- [Permethrin co-treated with DEET] results in decreased methylation of ZDHHC14 gene (PMID 33148267)
- [Permethrin co-treated with DEET] results in decreased methylation of ZFP316 gene (PMID 33148267)
- [Permethrin co-treated with DEET] results in decreased methylation of ZFP326 gene (PMID 33148267)
- [Permethrin co-treated with DEET] results in increased methylation of ZFP366 gene (PMID 33148267)
- [Permethrin co-treated with DEET] results in decreased methylation of ZFP36L1 gene (PMID 33148267)
- [Permethrin co-treated with DEET] results in increased methylation of ZFP407 gene (PMID 33148267)
- [Permethrin co-treated with DEET] results in increased methylation of ZFP423 gene (PMID 33148267)
- [Permethrin co-treated with DEET] results in decreased methylation of ZFP523 gene (PMID 33148267)
- [Permethrin co-treated with DEET] results in decreased methylation of ZFP827 gene (PMID 33148267)
- [Permethrin co-treated with DEET] results in increased methylation of ZFP871 gene (PMID 33148267)
- [Permethrin co-treated with DEET] results in decreased methylation of ZMAT4 gene (PMID 33148267)
- [Permethrin co-treated with DEET] results in increased methylation of ZRANB3 gene (PMID 33148267)

Effects on cell and tissue processes:
- Permethrin results in decreased asparagine biosynthetic process, in Hepatocytes, Cells, Cultured (PMID 29477483)
- Permethrin results in decreased aspartate biosynthetic process, in Hepatocytes, Cells, Cultured (PMID 29477483)
- Permethrin affects behavior, in Corpus Striatum (PMID 31175960)
- [Pyridostigmine Bromide co-treated with Permethrin co-treated with Chlorpyrifos] results in increased behavioral response to pain, in Body Regions (PMID 26409647)
- Permethrin affects brain development, in Corpus Striatum (PMID 31175960)
- Permethrin results in increased C-5 methylation of cytosine, in Corpus Striatum (PMID 31175960)
- [Permethrin results in increased C-5 methylation of cytosine] which results in increased abundance of 5-hydroxymethylcytosine, in Corpus Striatum (PMID 31175960)
- [Permethrin results in increased C-5 methylation of cytosine] which results in increased abundance of 5-Methylcytosine, in Corpus Striatum (PMID 31175960)
- Dietary Fats promotes the reaction [[Permethrin affects calcium ion homeostasis] which results in increased abundance of Calcium], in Plasma (PMID 34224971)
- Permethrin affects calcium ion homeostasis, in Cerebral Cortex, Microsomes (PMID 30056177)
- Permethrin affects calcium ion homeostasis, in Plasma (PMID 34224971)
- [Permethrin affects calcium ion homeostasis] which results in increased abundance of Calcium, in Plasma (PMID 34224971)
- Thapsigargin inhibits the reaction [Permethrin affects calcium ion homeostasis], in Cerebral Cortex, Microsomes (PMID 30056177)
- Matrines inhibits the reaction [Permethrin results in increased cellular response to DNA damage stimulus], in Testis (PMID 31621018)
- Permethrin results in increased cellular response to DNA damage stimulus, in Lymphocytes (PMID 19153980)
- Permethrin results in increased cellular response to DNA damage stimulus, in Testis (PMID 31621018)
- Dietary Fats promotes the reaction [[Permethrin affects chloride ion homeostasis] which results in decreased abundance of Chlorides], in Plasma (PMID 34224971)
- Permethrin affects chloride ion homeostasis, in Plasma (PMID 34224971)
- [Permethrin affects chloride ion homeostasis] which results in decreased abundance of Chlorides, in Plasma (PMID 34224971)
- Permethrin results in decreased cholesterol homeostasis, in Plasma (PMID 32911180)
- Permethrin results in decreased cholesterol homeostasis, in Aorta (PMID 32911180)
- [Permethrin results in decreased cholesterol homeostasis] which results in increased abundance of Cholesterol, in Plasma (PMID 32911180)
- [Permethrin results in decreased cholesterol homeostasis] which results in increased abundance of Cholesterol, in Aorta (PMID 32911180)
- Dietary Fats promotes the reaction [[Permethrin affects cholesterol metabolic process] which results in decreased abundance of Cholesterol, HDL], in Plasma (PMID 34224971)
- Dietary Fats promotes the reaction [[Permethrin affects cholesterol metabolic process] which results in increased abundance of Cholesterol], in Plasma (PMID 34224971)
- Dietary Fats promotes the reaction [[Permethrin affects cholesterol metabolic process] which results in increased abundance of Cholesterol, LDL], in Plasma (PMID 34224971)
- Permethrin affects cholesterol metabolic process, in Plasma (PMID 34224971)
- [Permethrin affects cholesterol metabolic process] which results in decreased abundance of Cholesterol, HDL, in Plasma (PMID 34224971)
- [Permethrin affects cholesterol metabolic process] which results in increased abundance of Cholesterol, in Plasma (PMID 34224971)
- [Permethrin affects cholesterol metabolic process] which results in increased abundance of Cholesterol, LDL, in Plasma (PMID 34224971)
- Permethrin promotes the reaction [[Dietary Fats affects cholesterol metabolic process] which results in decreased abundance of Cholesterol, HDL], in Plasma (PMID 34224971)
- Permethrin promotes the reaction [[Dietary Fats affects cholesterol metabolic process] which results in increased abundance of Cholesterol], in Plasma (PMID 34224971)
- Permethrin promotes the reaction [[Dietary Fats affects cholesterol metabolic process] which results in increased abundance of Cholesterol, LDL], in Plasma (PMID 34224971)
- Permethrin results in increased chromatin remodeling, in Corpus Striatum (PMID 31175960)
- [Permethrin results in increased chromatin remodeling] which affects regulation of gene expression, in Corpus Striatum (PMID 31175960)
- [Permethrin results in increased chromatin remodeling] which affects the folding of and affects the methylation of NR4A2 promoter, in Corpus Striatum (PMID 31175960)
- [Permethrin results in increased chromatin remodeling] which affects the folding of and affects the methylation of TH promoter, in Corpus Striatum (PMID 31175960)
- Dietary Fats promotes the reaction [Permethrin results in increased collagen fibril organization], in Heart (PMID 34224971)
- Permethrin promotes the reaction [Dietary Fats results in increased collagen fibril organization], in Heart (PMID 34224971)
- Permethrin results in increased collagen fibril organization, in Heart (PMID 34224971)
- Permethrin results in decreased cysteine biosynthetic process, in Hepatocytes, Cells, Cultured (PMID 29477483)
- Dietary Fats promotes the reaction [[Permethrin results in increased detection of oxidative stress] which results in decreased abundance of Glutathione], in Heart (PMID 34224971)
- Dietary Fats promotes the reaction [[Permethrin results in increased detection of oxidative stress] which results in increased abundance of Malondialdehyde], in Heart (PMID 34224971)
- Dietary Fats promotes the reaction [[Permethrin results in increased detection of oxidative stress] which results in increased abundance of Reactive Oxygen Species], in Heart (PMID 34224971)
- Dietary Fats promotes the reaction [[Permethrin results in increased detection of oxidative stress] which results in increased protein oxidation], in Heart (PMID 34224971)
- Permethrin promotes the reaction [[Dietary Fats results in increased detection of oxidative stress] which results in decreased abundance of Glutathione], in Heart (PMID 34224971)
- Permethrin promotes the reaction [[Dietary Fats results in increased detection of oxidative stress] which results in increased abundance of Malondialdehyde], in Heart (PMID 34224971)
- Permethrin promotes the reaction [[Dietary Fats results in increased detection of oxidative stress] which results in increased abundance of Reactive Oxygen Species], in Heart (PMID 34224971)
- Permethrin promotes the reaction [[Dietary Fats results in increased detection of oxidative stress] which results in increased protein oxidation], in Heart (PMID 34224971)
- Permethrin results in increased detection of oxidative stress, in Heart (PMID 34224971)
- [Permethrin results in increased detection of oxidative stress] which results in decreased abundance of Glutathione, in Heart (PMID 34224971)
- [Permethrin results in increased detection of oxidative stress] which results in increased abundance of Malondialdehyde, in Heart (PMID 34224971)
- [Permethrin results in increased detection of oxidative stress] which results in increased abundance of Reactive Oxygen Species, in Heart (PMID 34224971)
- [Permethrin results in increased detection of oxidative stress] which results in increased protein oxidation, in Heart (PMID 34224971)
- Dietary Fats promotes the reaction [Permethrin results in increased DNA catabolic process, endonucleolytic], in Heart (PMID 34224971)
- Permethrin results in increased DNA catabolic process, endonucleolytic, in Heart (PMID 34224971)
- [Permethrin co-treated with DEET] affects DNA methylation on cytosine, in Spermatozoa (PMID 33148267)
- Permethrin affects dopamine metabolic process, in Corpus Striatum (PMID 31175960)
- [Permethrin affects dopamine metabolic process] which results in decreased abundance of Dopamine, in Corpus Striatum (PMID 31175960)
- Permethrin results in decreased ethanolamine biosynthetic process, in Hepatocytes, Cells, Cultured (PMID 29477483)
- Permethrin affects fructose biosynthetic process, in Hepatocytes, Cells, Cultured (PMID 29477483)
- Permethrin results in decreased galactose biosynthetic process, in Hepatocytes, Cells, Cultured (PMID 29477483)
- Permethrin results in decreased gluconeogenesis, in Hepatocytes, Cells, Cultured (PMID 29477483)
- Permethrin results in decreased glucose catabolic process, in Hepatocytes, Cells, Cultured (PMID 29477483)
- Permethrin affects glucuronate biosynthetic process, in Hepatocytes, Cells, Cultured (PMID 29477483)
- Permethrin results in decreased glucuronate biosynthetic process, in Hepatocytes, Cells, Cultured (PMID 29477483)
- Permethrin results in increased glutathione metabolic process, in Aorta (PMID 32911180)
- [Permethrin results in increased glutathione metabolic process] which results in decreased abundance of Glutathione, in Aorta (PMID 32911180)
- Dietary Fats promotes the reaction [Permethrin results in decreased glutathione peroxidase activity], in Heart (PMID 34224971)
- Matrines inhibits the reaction [Permethrin results in decreased glutathione peroxidase activity], in Testis (PMID 31621018)
- Permethrin promotes the reaction [Dietary Fats results in decreased glutathione peroxidase activity], in Heart (PMID 34224971)
- Permethrin results in decreased glutathione peroxidase activity, in Testis (PMID 31621018)
- Permethrin results in decreased glutathione peroxidase activity, in Heart (PMID 34224971)
- Permethrin results in decreased glycerol-3-phosphate biosynthetic process, in Hepatocytes, Cells, Cultured (PMID 29477483)
- Permethrin results in decreased glycerol biosynthetic process, in Hepatocytes, Cells, Cultured (PMID 29477483)
- Permethrin results in decreased glycine biosynthetic process, in Hepatocytes, Cells, Cultured (PMID 29477483)
- Permethrin results in decreased glycolate biosynthetic process, in Hepatocytes, Cells, Cultured (PMID 29477483)
- Permethrin results in decreased histidine biosynthetic process, in Hepatocytes, Cells, Cultured (PMID 29477483)
- Permethrin results in increased histone H3-K4 trimethylation, in Corpus Striatum (PMID 31175960)
- [Permethrin results in increased histone H3-K4 trimethylation] which results in increased expression of NR4A2 mRNA, in Corpus Striatum (PMID 31175960)
- [Permethrin results in increased histone H3-K4 trimethylation] which results in increased expression of TH mRNA, in Corpus Striatum (PMID 31175960)
- Permethrin results in decreased histone H3-K9 trimethylation, in Corpus Striatum (PMID 31175960)
- [Permethrin results in decreased histone H3-K9 trimethylation] which results in increased expression of NR4A2 mRNA, in Corpus Striatum (PMID 31175960)
- [Permethrin results in decreased histone H3-K9 trimethylation] which results in increased expression of TH mRNA, in Corpus Striatum (PMID 31175960)
- Permethrin inhibits the reaction [Tetradecanoylphorbol Acetate results in increased hydrogen peroxide biosynthetic process], in Monocytes (PMID 19153980)
- Permethrin results in decreased inositol biosynthetic process, in Hepatocytes, Cells, Cultured (PMID 29477483)
- Permethrin results in decreased isoleucine biosynthetic process, in Hepatocytes, Cells, Cultured (PMID 29477483)
- Dietary Fats promotes the reaction [Permethrin results in increased lactate dehydrogenase activity], in Plasma (PMID 34224971)
- Permethrin promotes the reaction [Dietary Fats results in increased lactate dehydrogenase activity], in Plasma (PMID 34224971)
- Permethrin results in increased lactate dehydrogenase activity, in Plasma (PMID 34224971)
- Dietary Fats promotes the reaction [Permethrin results in increased L-aspartate:2-oxoglutarate aminotransferase activity], in Plasma (PMID 34224971)
- Permethrin inhibits the reaction [Propoxur results in increased L-aspartate:2-oxoglutarate aminotransferase activity], in Serum (PMID 28456543)
- Permethrin promotes the reaction [Dietary Fats results in increased L-aspartate:2-oxoglutarate aminotransferase activity], in Plasma (PMID 34224971)
- Permethrin results in increased L-aspartate:2-oxoglutarate aminotransferase activity, in Plasma (PMID 34224971)
- Permethrin results in decreased leucine biosynthetic process, in Hepatocytes, Cells, Cultured (PMID 29477483)
- Dietary Fats promotes the reaction [Permethrin results in increased leukocyte migration involved in inflammatory response], in Heart (PMID 34224971)
- Permethrin promotes the reaction [Dietary Fats results in increased leukocyte migration involved in inflammatory response], in Heart (PMID 34224971)
- Permethrin results in increased leukocyte migration involved in inflammatory response, in Heart (PMID 34224971)
- Permethrin results in decreased linoleic acid metabolic process, in Hepatocytes, Cells, Cultured (PMID 29477483)
- Matrines inhibits the reaction [[Permethrin affects lipid catabolic process] which results in increased abundance of Malondialdehyde], in Testis (PMID 31621018)
- Permethrin affects lipid catabolic process, in Testis (PMID 31621018)
- [Permethrin affects lipid catabolic process] which results in increased abundance of Malondialdehyde, in Testis (PMID 31621018)
- Permethrin results in increased lipid catabolic process, in Liver (PMID 28456543)
- Propoxur affects the reaction [Permethrin results in increased lipid catabolic process], in Liver (PMID 28456543)
- Dietary Fats promotes the reaction [Permethrin results in increased lipid droplet formation], in Aorta (PMID 34224971)
- Permethrin promotes the reaction [Dietary Fats results in increased lipid droplet formation], in Aorta (PMID 34224971)
- Permethrin results in increased lipid droplet formation, in Aorta (PMID 34224971)
- Permethrin results in decreased lipid oxidation, in Corpus Striatum (PMID 31175960)
- [Permethrin results in decreased lipid oxidation] which results in decreased abundance of Lipid Peroxides, in Corpus Striatum (PMID 31175960)
- Permethrin results in increased lipid oxidation, in Aorta (PMID 32911180)
- [Permethrin results in increased lipid oxidation] which results in increased abundance of Malondialdehyde, in Aorta (PMID 32911180)
- [Pyridostigmine Bromide co-treated with DEET co-treated with Permethrin] results in increased lipid oxidation, in Serum (PMID 28659758)
- [[Pyridostigmine Bromide co-treated with DEET co-treated with Permethrin] results in increased lipid oxidation] which results in increased abundance of Malondialdehyde, in Serum (PMID 28659758)
- ezogabine affects the reaction [[Pyridostigmine Bromide co-treated with DEET co-treated with Permethrin co-treated with Chlorpyrifos] results in decreased locomotion involved in locomotory behavior] (PMID 29803855)
- [Pyridostigmine Bromide co-treated with DEET co-treated with Permethrin co-treated with Chlorpyrifos] results in decreased locomotion involved in locomotory behavior (PMID 29803855)
- Dietary Fats promotes the reaction [Permethrin results in increased necrotic cell death], in Heart (PMID 34224971)
- Permethrin promotes the reaction [Propoxur results in increased necrotic cell death], in Liver (PMID 28456543)
- Permethrin results in increased necrotic cell death, in Heart (PMID 34224971)
- Permethrin results in increased negative regulation of DNA methylation, in Corpus Striatum (PMID 29051472)
- Permethrin results in increased negative regulation of glutathione peroxidase activity, in Aorta (PMID 32911180)
- Permethrin results in increased negative regulation of superoxide dismutase activity, in Aorta (PMID 32911180)
- Permethrin results in decreased oxalate biosynthetic process, in Hepatocytes, Cells, Cultured (PMID 29477483)
- Permethrin affects palmitic acid biosynthetic process, in Hepatocytes, Cells, Cultured (PMID 29477483)
- Permethrin results in increased plasma lipoprotein particle oxidation, in Aorta (PMID 32911180)
- Permethrin results in increased plasma lipoprotein particle oxidation, in Plasma (PMID 32911180)
- Permethrin results in increased positive regulation of extracellular matrix assembly, in Aorta, Tunica Media (PMID 32911180)
- Permethrin results in increased positive regulation of extracellular matrix assembly, in Aorta, Adventitia (PMID 32911180)
- [Pyridostigmine Bromide co-treated with Permethrin co-treated with Chlorpyrifos] results in increased positive regulation of membrane hyperpolarization, in Ganglia, Spinal, Nociceptors (PMID 26409647)
- [Pyridostigmine Bromide co-treated with Permethrin co-treated with Chlorpyrifos] promotes the reaction [oxotremorine M results in increased positive regulation of neuronal action potential], in Ganglia, Spinal, Nociceptors (PMID 26409647)
- [Pyridostigmine Bromide co-treated with Permethrin co-treated with Chlorpyrifos] promotes the reaction [[oxotremorine M results in increased positive regulation of neuronal action potential] which results in increased spike train], in Ganglia, Spinal, Nociceptors (PMID 26409647)
- [Pyridostigmine Bromide co-treated with DEET co-treated with Permethrin] results in increased positive regulation of protein import into nucleus, in Hippocampus (PMID 28659758)
- [[Pyridostigmine Bromide co-treated with DEET co-treated with Permethrin] results in increased positive regulation of protein import into nucleus] which affects the localization of NFE2L2 protein, in Hippocampus (PMID 28659758)
- Permethrin results in increased positive regulation of reactive oxygen species biosynthetic process, in Aorta (PMID 32911180)
- Dietary Fats promotes the reaction [[Permethrin affects potassium ion homeostasis] which results in increased abundance of Potassium], in Plasma (PMID 34224971)
- Permethrin affects potassium ion homeostasis, in Plasma (PMID 34224971)
- [Permethrin affects potassium ion homeostasis] which results in increased abundance of Potassium, in Plasma (PMID 34224971)
- Permethrin results in decreased proline biosynthetic process, in Hepatocytes, Cells, Cultured (PMID 29477483)
- Permethrin results in decreased protein oxidation, in Corpus Striatum (PMID 31175960)
- Permethrin results in increased protein oxidation, in Aorta (PMID 32911180)
- [Pyridostigmine Bromide co-treated with Permethrin co-treated with Chlorpyrifos] affects regulation of delayed rectifier potassium channel activity, in Ganglia, Spinal, Nociceptors (PMID 26409647)
- [[Pyridostigmine Bromide co-treated with Permethrin co-treated with Chlorpyrifos] affects regulation of delayed rectifier potassium channel activity] which affects response to electrical stimulus, in Ganglia, Spinal, Nociceptors (PMID 26409647)
- Dietary Fats promotes the reaction [Permethrin affects regulation of heart rate], in Cardiovascular System (PMID 34224971)
- Permethrin affects regulation of heart rate, in Cardiovascular System (PMID 34224971)
- Permethrin results in decreased regulation of plasma lipoprotein particle levels, in Plasma (PMID 32911180)
- Permethrin results in decreased regulation of plasma lipoprotein particle levels, in Aorta (PMID 32911180)
- [Permethrin results in decreased regulation of plasma lipoprotein particle levels] which results in decreased abundance of Cholesterol, HDL, in Plasma (PMID 32911180)
- [Permethrin results in decreased regulation of plasma lipoprotein particle levels] which results in decreased abundance of Cholesterol, HDL, in Aorta (PMID 32911180)
- [Permethrin results in decreased regulation of plasma lipoprotein particle levels] which results in increased abundance of Cholesterol, LDL, in Plasma (PMID 32911180)
- [Permethrin results in decreased regulation of plasma lipoprotein particle levels] which results in increased abundance of Cholesterol, LDL, in Aorta (PMID 32911180)
- [coenzyme Q10 co-treated with Vitamin E] inhibits the reaction [Permethrin results in increased response to oxidative stress], in Central Nervous System (PMID 18692543)
- Permethrin results in increased response to oxidative stress, in Central Nervous System (PMID 18692543)
- Matrines inhibits the reaction [Permethrin affects seminiferous tubule development], in Seminiferous Tubules (PMID 31621018)
- Permethrin affects seminiferous tubule development, in Seminiferous Tubules (PMID 31621018)
- Dietary Fats promotes the reaction [[Permethrin affects sodium ion homeostasis] which results in decreased abundance of Sodium], in Plasma (PMID 34224971)
- Permethrin affects sodium ion homeostasis, in Plasma (PMID 34224971)
- [Permethrin affects sodium ion homeostasis] which results in decreased abundance of Sodium, in Plasma (PMID 34224971)
- Matrines inhibits the reaction [Permethrin affects spermatogenesis], in Epididymis (PMID 31621018)
- Permethrin affects spermatogenesis, in Epididymis (PMID 31621018)
- Permethrin inhibits the reaction [Tetradecanoylphorbol Acetate results in increased superoxide anion generation], in Monocytes (PMID 19153980)
- Dietary Fats promotes the reaction [Permethrin results in decreased superoxide dismutase activity], in Heart (PMID 34224971)
- Permethrin inhibits the reaction [Propoxur results in decreased superoxide dismutase activity], in Liver (PMID 28456543)
- Permethrin promotes the reaction [Dietary Fats results in decreased superoxide dismutase activity], in Heart (PMID 34224971)
- Permethrin results in decreased superoxide dismutase activity, in Heart (PMID 34224971)
- Matrines inhibits the reaction [[Permethrin affects testosterone biosynthetic process] which results in decreased abundance of Testosterone], in Serum (PMID 31621018)
- Permethrin affects testosterone biosynthetic process, in Serum (PMID 31621018)
- [Permethrin affects testosterone biosynthetic process] which results in decreased abundance of Testosterone, in Serum (PMID 31621018)
- Permethrin results in decreased threonine biosynthetic process, in Hepatocytes, Cells, Cultured (PMID 29477483)
- Permethrin results in increased transmission of nerve impulse, in Cerebral Cortex, Neurons, Cells, Cultured (PMID 38599286)
- Dietary Fats promotes the reaction [[Permethrin affects triglyceride metabolic process] which results in increased abundance of Triglycerides], in Plasma (PMID 34224971)
- Permethrin affects triglyceride metabolic process, in Plasma (PMID 34224971)
- [Permethrin affects triglyceride metabolic process] which results in increased abundance of Triglycerides, in Plasma (PMID 34224971)
- Permethrin promotes the reaction [[Dietary Fats affects triglyceride metabolic process] which results in increased abundance of Triglycerides], in Plasma (PMID 34224971)
- Permethrin results in decreased valine biosynthetic process, in Hepatocytes, Cells, Cultured (PMID 29477483)
